SBML model, repository nanni25/Parameter-Inference-for-Dynamical-Systems: Lactose synthesis

Organism: Homo sapiens
Publication: PMID 806951
Annotated as: Reactome R-HSA-5653890, GO:0005989

Synthesis of the disaccharide lactose takes place within the Golgi apparatus of epithelial cells of the lactating mammary gland. The synthesis itself is a single chemical reaction of free glucose and UDP-galactose to form lactose and UDP. For this reaction to occur, glucose is transported from the cytosol into the Golgi lumen, and B4GALT1 interacts with LALBA (alpha-lactalbumin) to modulate its substrate specificity (Brew and Hill 1975).

Compartments: Golgi lumen GO:0005796; Golgi membrane GO:0000139; cytosol GO:0005829

Species
- Lac [Golgi lumen]: symbol species_5653871; Reactome R-ALL-5653871. Derived from a Reactome SimpleEntity. This is a small compound
- UDP [Golgi lumen]: symbol species_205687; Reactome R-ALL-205687. Derived from a Reactome SimpleEntity. This is a small compound
- B4GALT1 [Golgi membrane]: symbol species_528072; UniProt P15291 B4GALT1; Reactome R-HSA-528072; Reactome R-MMU-528072; Reactome R-CFA-528072; Reactome R-BTA-528072; Reactome R-SSC-528072; Reactome R-DRE-528072; Reactome R-XTR-528072. Derived from a Reactome EntityWithAccessionedSequence. This is a protein
- Glc [Golgi lumen]: symbol species_964746; Reactome R-ALL-964746. Derived from a Reactome SimpleEntity. This is a small compound
- UDP-Gal [Golgi lumen]: symbol species_735682; Reactome R-ALL-735682. Derived from a Reactome SimpleEntity. This is a small compound
- Glc [cytosol]: symbol species_70113; Reactome R-ALL-70113. Derived from a Reactome SimpleEntity. This is a small compound
- B4GALT1:LALBA [Golgi membrane]: symbol species_5653885; Reactome R-HSA-5653885; UniProt P00709 LALBA; UniProt P15291 B4GALT1; Reactome R-MMU-5653885; Reactome R-CFA-5653885; Reactome R-BTA-5653885; Reactome R-SSC-5653885; Reactome R-DRE-5653885. Derived from a Reactome Complex. Here is Reactomes nested structure for this complex: (P00709, P15291). Reactome uses a nested structure for complexes, which cannot be fully represented in SBML Level 3 Version 1 core
- H+ [Golgi lumen]: symbol species_425969; Reactome R-ALL-425969. Derived from a Reactome SimpleEntity. This is a small compound
- SLC2A1 tetramer [Golgi membrane]: symbol species_5653881; Reactome R-HSA-5653881; UniProt P11166 SLC2A1; Reactome R-MMU-5653881; Reactome R-RNO-5653881; Reactome R-CFA-5653881; Reactome R-BTA-5653881; Reactome R-SSC-5653881; Reactome R-DRE-5653881. Derived from a Reactome Complex. Here is Reactomes nested structure for this complex: (4xP11166). Reactome uses a nested structure for complexes, which cannot be fully represented in SBML Level 3 Version 1 core
- LALBA [Golgi lumen]: symbol species_5653896; UniProt P00709 LALBA; Reactome R-HSA-5653896; Reactome R-MMU-5653896; Reactome R-CFA-5653896; Reactome R-BTA-5653896; Reactome R-SSC-5653896; Reactome R-DRE-5653896; Reactome R-XTR-5653896. Derived from a Reactome EntityWithAccessionedSequence. This is a protein
- Mn2+ [Golgi lumen]: symbol species_5653875; Reactome R-ALL-5653875. Derived from a Reactome SimpleEntity. This is a small compound

Reactions
1. B4GALT1:LALBA transfers Gal from UDP-Gal to Glc to form Lac: Glc [Golgi lumen] + UDP-Gal [Golgi lumen] => UDP [Golgi lumen] + Lac [Golgi lumen] + H+ [Golgi lumen]
   catalyst: B4GALT1:LALBA [Golgi membrane]
   rate = species_5653885^10 / (0.5^10 + species_5653885^10) * species_964746 * species_735682
   Reactome R-HSA-5653878, GO:0004461, EC 2.4.1.22, PMID 11947697, PMID 806951, PMID 11419947
   In the Golgi membrane, the B4GALT1 subunit of the B4GALT1:LALBA (beta-1,4-galactosyltransferase 1 : alpha-lactalbumin) complex catalyzes the transfer of galactose from UDP-galactose to free glucose to form galactose and UDP (Andrews 1970; Ramakrishnan and Qasba 2001). The representation here of a stable protein complex catalyzing the transformation of small molecule substrates provides a simplified view of the true reaction mechanism (Brew and Hill 1975), but is sufficient to identify the key participating molecules and their roles.
2. SLC2A1 tetramer transports Glc from cytosol to Golgi lumen: Glc [cytosol] => Glc [Golgi lumen]
   catalyst: SLC2A1 tetramer [Golgi membrane]
   rate = species_5653881^10 / (0.5^10 + species_5653881^10) * species_70113
   Reactome R-HSA-5653873, GO:0055056, PMID 10759149
   SLC2A1 (aka GLUT1) tetramer in the Golgi membrane mediates the facilitated diffusion of glucose from the cytosol into the Golgi lumen. SLC2A1, normally confined to the plasma membrane, is also abundant in the Golgi membranes of epithelial cells of the lactating mammary gland, as demonstrated experimentally in mice (Nemeth et al. 2000). It is not known how this physiological state-specific relocalization is regulated.
3. B4GALT1 binds LALBA: B4GALT1 [Golgi membrane] + LALBA [Golgi lumen] => B4GALT1:LALBA [Golgi membrane]
   catalyst: LALBA [Golgi lumen]
   stimulators: UDP-Gal [Golgi lumen], Mn2+ [Golgi lumen]
   rate = species_5653875^10 / (0.5^10 + species_5653875^10) * species_735682^10 / (0.5^10 + species_735682^10) * species_528072 * species_5653896
   Reactome R-HSA-5653886, GO:0140767, PMID 11947697, PMID 806951, PMID 11419947
   B4GALT1 (beta-1,4-galactosyltransferase 1) in the Golgi membrane associates with LALBA (alpha-lactalbumin) to form a heterodimer. This binding reaction is positively regulated by Mn2+ ions and UDP-galactose. This heterodimer has been observed both in solution in vitro and in crystalline form (Andrews 1970; Ramakrishnan and Qasba 2001). The galactosyltransferase enzyme is found in the Golgi membrane of many cell types. LALBA is expressed specifically in the lactating mammary gland. Binding LALBA modulates the specificity of the galactosyltransferase enzyme. Alone, B4GALT1 transfers galactose moieties to glycolipids and N-linked oligosaccharides of glycoproteins. Complexed with LALBA, it transfers galactose to free glucose to form lactose (Brew and Hill 1975).
4. Source for Glc [cytosol]: (nothing) => Glc [cytosol]
   rate = K_in_70113
5. Source for UDP-Gal [Golgi lumen]: (nothing) => UDP-Gal [Golgi lumen]
   rate = K_in_735682
6. Source for B4GALT1 [Golgi membrane]: (nothing) => B4GALT1 [Golgi membrane]
   rate = K_in_528072
7. Source for LALBA [Golgi lumen]: (nothing) => LALBA [Golgi lumen]
   rate = K_in_5653896
8. Source for SLC2A1 tetramer [Golgi membrane]: (nothing) => SLC2A1 tetramer [Golgi membrane]
   rate = K_in_5653881
9. Source for Mn2+ [Golgi lumen]: (nothing) => Mn2+ [Golgi lumen]
   rate = K_in_5653875
10. Sink for Lac [Golgi lumen]: Lac [Golgi lumen] => (nothing)
   rate = K_out_5653871
11. Sink for UDP [Golgi lumen]: UDP [Golgi lumen] => (nothing)
   rate = K_out_205687
12. Sink for H+ [Golgi lumen]: H+ [Golgi lumen] => (nothing)
   rate = K_out_425969

Parameters
K_in_70113 = 10; K_in_735682 = 10; K_in_528072 = 10; K_in_5653896 = 10; K_in_5653881 = 10; K_in_5653875 = 10; K_out_5653871 (Flux out for Lac) = 1; K_out_205687 (Flux out for UDP) = 1; K_out_425969 (Flux out for H+) = 1